levopimaradiene synthase
Rhea reaction RHEA:25548

Enzyme classification: EC 4.2.3.32, levopimaradiene synthase
Equation: (+)-copalyl diphosphate = abieta-8(14),12-diene + diphosphate
Left side:
- (+)-copalyl diphosphate [5α,9α,10β-labda-8(20),13-dien-15-yl diphosphate(3−)]: CHEBI:58635; formula C20H33O7P2, charge -3; SMILES C=C1CC[C@H]2C(C)(C)CCC[C@]2(C)[C@H]1CC/C(C)=C/COP(=O)([O-])OP(=O)([O-])[O-]
Right side:
- abieta-8(14),12-diene: CHEBI:29616; formula C20H32, charge 0; SMILES CC(C)C1=CC[C@H]2C(=C1)CC[C@H]1C(C)(C)CCC[C@]21C
- diphosphate [diphosphate(3−)]: CHEBI:33019; formula HO7P2, charge -3; SMILES O=P([O-])([O-])OP(=O)([O-])O
Reaction SMILES (left to right): [H][C@@]12CCC(=C)[C@H](CC/C(C)=C/COP(=O)([O-])OP(=O)([O-])[O-])[C@@]1(C)CCCC2(C)C>>[H][C@]12CC=C(C(C)C)C=C1CC[C@@]1([H])C(C)(C)CCC[C@]21C.O=P([O-])([O-])OP(=O)([O-])O
Status: approved, chemically balanced.
Gene Ontology function: GO:0052678 levopimaradiene synthase activity
Cross-references: MetaCyc RXN-8511; KEGG R06302

Enzymes curated in Swiss-Prot (8 proteins, 7 organisms):
- Abies balsamea (Balsam fir) (Pinus balsamea): LAS, Bifunctional abietadiene synthase, chloroplastic (H8ZM70; experimental; PMID:22337889)
- Picea sitchensis (Sitka spruce) (Pinus sitchensis): TPS-LAS, Bifunctional levopimaradiene synthase, chloroplastic (F2XFB2; experimental; PMID:21385377)
- Pinus banksiana (Jack pine) (Pinus divaricata): TPS-LAS1, Bifunctional levopimaradiene synthase, chloroplastic (M4HXU6; experimental; PMID:23370714)
- Pinus contorta (Shore pine) (Lodgepole pine): TPS-LAS1, Bifunctional levopimaradiene synthase, chloroplastic (M4HY05; experimental; PMID:23370714); TPS-LAS2, Bifunctional levopimaradiene synthase, chloroplastic (M4HYC6; experimental; PMID:23370714)
- Pinus taeda (Loblolly pine): LPS, Bifunctional levopimaradiene synthase, chloroplastic (Q50EK2; experimental; PMID:16497345)
- Ginkgo biloba (Ginkgo) (Maidenhair tree): LPS, Bifunctional levopimaradiene synthase, chloroplastic (Q947C4)
- Picea abies (Norway spruce) (Picea excelsa): TPS-LAS, Bifunctional levopimaradiene synthase, chloroplastic (Q675L4)

Literature: PMID:22337889, PMID:23370714, PMID:16497345, PMID:11488601
